(Gal)2 (GalNAc)1 (GlcNAc)2
KEGG glycan G06781

Properties:
Mass: 951.9
Composition: (Gal)2 (GalNAc)1 (GlcNAc)2

Cross-references:
CCSD
GlyTouCan: G35338HV
JCGGDB: JCGG-STR012706
